Organism: Arabidopsis thaliana
Source: AraCyc PMN 17

Steps:
1. glycerol [out] <=> glycerol [in]
   enzyme: enzyme, encoded by AT4G19030
2. glycerol + ATP <=> H+ + sn-glycerol 3-phosphate + ADP (EC 2.7.1.30)
   enzyme: glycerol kinase, encoded by AT1G80460; located in cytosol; evidence: PMID 14756771. Note: The GLI1 gene expression is highly induced during seed germination which is in agreement with its function in storage lipid breaking down and glycerol dissimilation.
3. an electron-transfer quinone + sn-glycerol 3-phosphate [in] => an electron-transfer quinol + glycerone phosphate [in] (EC 1.1.5.3)
   enzyme: glycerol-3-phosphate dehydrogenase, encoded by SDP6 (AT3G10370); located in mitochondrion; evidence: PMID 12586344. Note: SDP6 is a mitochondrial form of glycerol-3-phosphate dehydrogenase that is used to oxidize glycerol-3-phosphate to DHAP and to use the electrons to reduce the mitochondrial ubiquinone pool. The highest gene expression was detected in germinating seeds consistent with its role in storage lipid catabolism and glycerol dissimilation.

Genes (3): NLM1, NHO1, SDP6

This is the pathway glycerol degradation I

Identifier: PWY-4261
Pathway class: Glycerol Degradation
Linked pathways: glycerol -> triacylglycerol degradation
References: PMID 12586344, 14756771, 8436953, 9162046, 340460, 3286606, 191434

Summary:
Supporting evidence for this pathway in Arabidopsis thaliana col: This pathway is on the list of Common Viridiplantae Pathways (CVP) generated for the COMET project, which includes pathways that are thought to be present in all or most Viridiplantae species including algae. All UPP pathways are automatically imported into databases regardless of Pathologic predictions. Summary from MetaCyc: This Pathway in Bacteria Glycerol uptake in bacteria is mediated by the glycerol diffusion facilitator, an integral membrane protein catalyzing the rapid equilibration of concentration gradients of glycerol across the cytoplasmic membrane [PMID 8436953]. Intracellular glycerol is converted to sn-glycerol 3-phosphate by the enzyme glycerol kinase that uses ATP as phosphoryl donor. Glycerol-3-P is not a substrate of the glycerol diffusion facilitator and thus remains in the cell, where it is further metabolized. As a result, the driving force for the uptake of glycerol is generated by the phosphorylation of glycerol by glycerol kinase [PMID 9162046]. While sn-glycerol 3-phosphate can not leave the cytoplasm, it can be imported into the cell by the GlpT transporter, a member of the major facilitator superfamily, that couples the import of glycerol-3-P into the cytoplasm to the export of inorganic phosphates from the cytoplasm to the periplasm [PMID 3522583, 12893936]. In Escherichia coli sn-glycerol 3-phosphate can be further metabolized to glycerone phosphate by either of two membrane-bound enzymes, depending on the growth conditions. The presumed role of this process is the salvage of glycerol and glycerol phosphates generated by the breakdown of phospholipids and triacylglycerol. Under aerobic conditions, a homodimeric aerobic glycerol-3-P dehydrogenase (encoded by the EG10394 gene) is produced, which can accept either oxygen or nitrate as the electron acceptor [PMID 340460]. Under anaerobic conditions, a different glycerol-3-P dehydrogenase is preferentially expressed. This tri-heteromeric protein complex, which is encoded by the glpACB operon, channels the electrons from sn-glycerol 3-phosphate to either fumarate or nitrate [PMID 3286606]. This Pathway in Yeast Under aerobic conditions Saccharomyces cerevisiae is able to utilize glycerol as a sole carbon and energy source. Glycerol degradation is a two-step process that involves translocation. The first step, glycerol phosphorylation, occurs in the cytosol. The product, glycerol-3-phosphate, enters the mitochondrion where it is converted to glycerone phosphate [PMID 191434]. glycerone phosphate is then returned to the cytosol, where it enters into either glycolysis or gluconeogenesis. The genes encoding the enzymes catalyzing glycerol catabolism are regulated by the carbon source. Gene expression is repressed in the presence of fermentable carbon sources such as glucose, and upregulated by non-fermentable carbon sources such as glycerol or ethanol [PMID 191434, 10536147, 11142398]. This Pathway in Plants In higher plants, the primary seed storage reserve is triacylglycerol. During seed germination, triacylglycerol is broken down to fatty acids and glycerol. Fatty acids are converted to sucrose via glyoxylate cycle to support seedling growth. Radio tracer experiments have also demonstrated that glycerol can be converted to sucrose as well. The contribution of carbon stored as glycerol is relatively small, being estimated of 5% of the total carbon. Two possible routes of glycerol catabolism have been proposed. In the first pathway, glycerol is phosphorylated to glycerol-3-phosphate by glycerol kinase, and then converted to dihydroxyacetone phosphate by glycerol-3-phosphate dehydrogenase. In the second pathway, glycerol is coverted to dihydroxyacetone by NAD-dependent glycerol dehydrogenase, and then phosphorylated to dihydroxyacetone phosphate by dihydroxyacetone kinase. The assertion of the first pathway, not the second pathway, in plants is supported by the following evidence: glycerol kinase and glycerol-3-phosphate dehydrogenase activities are detected in germinating seeds, whereas NAD-dependent glycerol dehydrogenase activity is not; the highest expression of the glycerol kinase and the FAD-dependent glycerol-3-phosphate dehydrogenase genes are detected during seed germination; the glycerol kinase mutant, gli1, of Arabidopsis is disrupted in glycerol catabolism and accumulates glycerol. It is worth noting that, in addition to the mitochondrial FAD-dependent glycerol-3-phosphate dehydrogenase, plants also have cytosolic and plastidial NAD-dependent glycerol-3-phosphate dehydrogenase that can convert glycerol-3-phosphate to dihydroxyacetone phosphate. But the NAD-dependent glycerol-3-phosphate dehydrogenase is unlikely to be involved in glycerol degradation since the equilibrium constant favors the synthesis of glycerol-3-phosphate. The product of glycerol degradation, dihydroxyacetone phosphate, can be converted to sugars via gluconeogenesis.
